EC 3.1.2.17: (S)-methylmalonyl-CoA hydrolase

Class: Hydrolases (EC 3.-.-.-) > Acting on ester bonds (EC 3.1.-.-) > Thiolester hydrolases (EC 3.1.2.-)
Reaction catalysed:
- (S)-methylmalonyl-CoA + H2O = methylmalonate + CoA + H(+)
Rhea reactions: (S)-methylmalonyl-CoA + H2O = methylmalonate + CoA + H(+) (RHEA:17345)
